Relations of Homo sapiens PTMA in Comparative Toxicogenomics Database, through Pathway Commons
Gene-to-gene relations here were derived automatically, often by joining two papers through a shared chemical. They need not mean that one gene acts on the other.

PTMA catalyses a step that precedes the step catalysed by GSTA1 [PMID 8886613, 9084911, 15946636, 19442654]; GSTA2 [PMID 9084911, 9877184, 15946636, 19442654]; GSTA4 [PMID 14727915, 19442654]; GSTM1 [PMID 6095330, 7826396, 8886613, 9084911, 9545290, 10973735 and 1 more]; GSTM2 [PMID 8924604, 10858281, 19442654]; GSTM3 [PMID 9545290, 19442654]; GSTP1 [PMID 7826396, 8886613, 9877184, 19442654]; GSTT1 [PMID 14727918, 19442654]; GSTZ1 [PMID 1846734, 19442654]; IL1B [PMID 19442654]; MPO [PMID 19442654].
PTMA changes the state of ABCC1 [PMID 15579473, 19442654]; AKR1B1 [PMID 11306073, 19442654]; ALB [PMID 19442654, 23791970]; AS3MT [PMID 19442654, 22955273, 25349987]; ATF4 [PMID 19442654, 24515801]; ATP5PF [PMID 15949477, 19442654]; BCL2 [PMID 17136320, 19442654]; BID [PMID 16219905, 19442654, 19464277, 23660334]; CASP3 [PMID 12140745, 18594523, 19442654, 19464277, 23660334, 24036456 and 1 more]; CASP7 [PMID 19442654, 24515801]; CASP8 [PMID 19442654, 24515801]; CCL2 [PMID 10919993, 19442654]; CCL5 [PMID 10919993, 19442654]; CXCL8 [PMID 10919993, 19442654, 20457211]; CYP3A4 [PMID 18206979, 19442654]; GAPDH [PMID 19442654, 21827172]; GSTA1 [PMID 12147362, 19442654]; GSTA3 [PMID 15454730, 15595823, 19442654]; GSTM1 [PMID 19442654, 22085405]; GSTZ1 [PMID 9396740, 11327815, 12852784, 15173170, 19442654]; HRAS [PMID 9345283, 19442654]; IFNG [PMID 17079650, 18214930, 19442654]; IL10 [PMID 18214930, 19442654]; IL13 [PMID 17079650, 18214930, 19442654]; IL2 [PMID 19442654, 22429591].
PTMA changes the state of IL4 [PMID 18214930, 19442654]; IL6 [PMID 17079650, 19442654]; MMP2 [PMID 11929863, 15147517, 17561096, 19442654]; MMP9 [PMID 15147517, 17015178, 19442654]; NFKB1 [PMID 17640567, 19442654]; PARP1 [PMID 14660655, 16112521, 19442654, 24036456, 24100277, 24515801 and 1 more]; PRNP [PMID 19442654, 19697239]; PTK2 [PMID 12140745, 14660655, 16124896, 17640567, 17888894, 18594523 and 7 more]; RELA [PMID 17640567, 19442654]; SIRT1 [PMID 19442654]; SOD1 [PMID 19442654, 31162603]; TNF [PMID 17079650, 19442654]; TP53 [PMID 12807757, 17136320, 19442654, 22886373].
PTMA controls consumption of chelidonine [PMID 19442654]; ethanol [PMID 19442654].
PTMA controls expression of BCL2; FAS.
PTMA controls production of glutathione [PMID 19442654]; reactive oxygen species [PMID 19442654].
PTMA has its expression controlled by FGF2 [PMID 37664457]; INS [PMID 28628672]; NAT10 [PMID 35877022]; PPARG [PMID 35734227].
PTMA is affected by 17beta-estradiol [PMID 9169520, 17522070, 21195146]; 3-isobutyl-1-methyl-7H-xanthine [PMID 28628672]; 4,4'-sulfonyldiphenol [PMID 28628672]; Arsenic Trioxide [PMID 28786057]; Bisphenol B [PMID 34186270]; CGP 52608 [PMID 28238834]; Copper [PMID 20971185, 24690739]; Delta(9)-tetrahydrocannabinol [PMID 32103029]; FR900359 [PMID 37730182]; Lactic Acid [PMID 30851411]; N(alpha)-methyl-L-tryptophan [PMID 31054353]; all-trans-retinoic acid [PMID 17218384]; aristolochic acid A [PMID 33212167]; bisphenol A [PMID 28628672, 30903817, 37567409]; bisphenol F [PMID 28628672, 34186270]; chloropicrin [PMID 26352163]; clozapine [PMID 34122009]; cobalt dichloride [PMID 19376846]; copper(II) sulfate [PMID 19549813]; dexamethasone [PMID 28628672]; diazinon [PMID 22964155]; diethylstilbestrol [PMID 15766595]; disulfiram [PMID 24690739]; diuron [PMID 35967413]; doxorubicin [PMID 29803840].
PTMA is affected by haloperidol [PMID 34122009]; hydralazine [PMID 17183730]; hydrogen peroxide [PMID 21179406]; indometacin [PMID 28628672]; ivermectin [PMID 32959892]; methotrexate [PMID 24449571]; nickel sulfate [PMID 18651567]; ozone [PMID 23033980]; sodium arsenite [PMID 20050688]; tert-butyl hydroperoxide [PMID 12419474]; testosterone enanthate [PMID 17440010]; tubocurarine [PMID 16644063]; uranium atom [PMID 15672453]; valproic acid [PMID 17183730]; vandetanib [PMID 16052530].
PTMA is in a complex with RORA.